A drug group

## Class
Hormonal agent
DG01494  Gonadotropin-releasing hormone receptor agonist

This drug group is Histrelin.
KEGG drug group DG00733

## Members
D02369  Histrelin (USAN/INN)
D02116  Histrelin acetate  <US>

## Comment
ATC code: L02AE05
